Replication fork arrest
Signalling relations curated in SPIKE. Organism: Homo sapiens.

- Upstream: ICL activates (+) Replication fork arrest by mrna stability [R?schle 2008, PMID 18805090]
- Downstream: Replication fork arrest activates (+) FANCM by physical interaction [Yan 2010, PMID 20347428]
- Downstream: Replication fork arrest activates (+) MHF by physical interaction, acting on CENPX [Yan 2010, PMID 20347428]
- Downstream: Replication fork arrest activates (+) FANCM-FAAP24 by physical interaction, acting on FANCM [Kee 2010, PMID 20713514]
- Downstream: Replication fork arrest activates (+) TOPBP1 [Yan 2009, PMID 19652550]